# CHRNA7-E2F signaling pathway
KEGG network element N01336, Homo sapiens
Type: Reference

## Definition
ACh -> CHRNA7 -> ARRB1 -> SRC -> RAF1 -> RB1 // E2F1

## Steps
Step 1: ACh (Acetylcholine) activates CHRNA7.
Step 2: CHRNA7 activates ARRB1.
Step 3: ARRB1 activates SRC.
Step 4: SRC activates RAF1.
Step 5: RAF1 acts upstream of RB1.
Step 6: RB1 has lost its interaction with E2F1.

## Metabolites
  Acetylcholine (C01996)

## Genes
  CHRNA7; cholinergic receptor nicotinic alpha 7 subunit (GeneID 1139)
  ARRB1; arrestin beta 1 (GeneID 408)
  SRC; SRC proto-oncogene, non-receptor tyrosine kinase (GeneID 6714)
  RAF1; Raf-1 proto-oncogene, serine/threonine kinase (GeneID 5894)
  RB1; RB transcriptional corepressor 1 (GeneID 5925)
  E2F1; E2F transcription factor 1 (GeneID 1869)

## Network maps
  Cell cycle (cancer) (nt06230)

## References
  Resende RR and Adhikari A. Cholinergic receptor pathways involved in apoptosis, cell proliferation and neuronal differentiation. Cell Commun Signal 7:20 (2009) doi:10.1186/1478-811X-7-20
  Dasgupta P et al. Nicotine induces cell proliferation by beta-arrestin-mediated activation of Src and Rb-Raf-1 pathways. J Clin Invest 116:2208-2217 (2006) doi:10.1172/JCI28164
  Schuller HM. Is cancer triggered by altered signalling of nicotinic acetylcholine receptors? Nat Rev Cancer 9:195-205 (2009) doi:10.1038/nrc2590
